Pathway figure: The CD40-CD40L pathway plays a critical role in CD4 T-cell–mediated IL-21 production during the rescue of exhausted T-cell response
Paper: CD40 Signaling to the Rescue: A CD8 Exhaustion Perspective in Chronic Infectious Diseases. Rajarshi Bhadra, et al. Crit Rev Immunol. ;33(4):361-378. PMC4051158, FIGURE 5
Text mining of the figure suggests these Homo sapiens genes: CD40, CD4, IL21R

Caption: The CD40-CD40L pathway plays a critical role in CD4 T-cell–mediated IL-21 production during the rescue of exhausted T-cell response. (A) During chronic infections like toxoplasmosis, minimal IL-2 is produced by CD4 T cells in untreated animals. (B) Additionally these cells exhibit low levels of IL-21R and CD40 expression. Considering the low CD40 expression on CD4 T cells in untreated mice, it is not surprising that abrogation of CD40–CD40L signaling has, at best, a modest effect on CD4 T-cell–mediated IL-21 production or IL-21R expression. (C) Interestingly, αPD-L1 treatment not only augmented CD40 expression on CD4 T cells in chronically infected animals but also increased the expression of IL-21 and IL-21R on CD4 T cells. (D) However, in the absence of CD40–CD40L signaling, CD4 T cells in αPD-L1–treated animals failed to dramatically augment IL-21 or IL-21R, suggesting that the CD40–CD40L pathway plays a critical role in regulating IL-21 production and IL-21R expression on CD4 T cells in the context of T-cell rescue.
